Organism: Homo sapiens

Regulation collected from pathway and interaction resources:
GLI1 (Transcription activator GLI1) activates [this gene product] [ACSN, SPIKE; PMID 11001584, 11960000, 12138125, 14555646, 15087129, 15520176, 16054035, 16158046, 16328026, 16396903, 16406505, 16571352, 16880536, 17000779, 17035233, 18813803, 19190345, 19219074, 19736394, 20107231, 21059263, 21442356]
CTNNB1 (Catenin beta-1) represses transcription of [this gene product] [TFactS; PMID 16950124]
FOXA1 (Hepatocyte nuclear factor 3-alpha) represses transcription of [this gene product] [ExTRI, GEREDB, NTNU.Curated, PAZAR, DoRothEA confidence D; PMID 19607821]
FOXA2 (Hepatocyte nuclear factor 3-beta) represses transcription of [this gene product] [ExTRI, GEREDB, NTNU.Curated; PMID 19607821]
GLI2 (Transcription activator GLI2) induces transcription of [this gene product] [Pavlidis2021; PMID 17026983]
NEUROG3 (Neurogenin-3) induces transcription of [this gene product] [ExTRI, KEGG; PMID 14576336]
Binding partners, no direction known: DAP [KEGG]; GCK [KEGG]; GK [KEGG]; IAPP [KEGG]

Intercellular roles and location: intracellular

Target: NKX2-2
Identifier: O95096
Protein name: Homeobox protein Nkx-2.2